Organism: Homo sapiens

Regulation collected from pathway and interaction resources:
hsa-miR-373-3p targets the mRNA of [this gene product] [miRecords; PMID 15685193]
Binding partners, no direction known: DDX24 [HPRD, SPIKE; PMID 16169070, 17145710]

Intercellular roles and location: cell surface, intracellular, transmembrane, transmembrane predicted

Target: TMEM9B
Identifier: Q9NQ34
Protein name: Transmembrane protein 9B